Decrease, Calcium currents
Key event 1530, AOP-Wiki

Level of organisation: Cellular
Upstream events: Blockade, L-Type Calcium Channels
Downstream events: Decrease, Calcium binding to Troponin C; Disruption, Intracellular calcium mobilization

Part of:
- L-type calcium channel blockade leading to heart failure via decrease in cardiac contractility (AOP 261, as key event)